sodium arsenite
Musca domestica, Comparative Toxicogenomics Database, MeSH C017947

Sodium arsenite results in increased activity of protein:
- GSR (PMID 7606044)
